Published model iJS747: tRNA charging
Organism: Geobacter sulfurreducens PCA
20 reactions and 24 genes.
The model file names no subsystems; reactions are grouped by the subsystem or pathway that their identifiers have in BiGG, VMH, KEGG or MetaCyc, so a group may be only a fragment of its pathway.

- ala-L + atp + trnaala => alatrna + amp + ppi in the cytoplasm. Alanyl-tRNA synthetase (EC 6.1.1.7), encoded by GSU0148.
- arg-L + atp + trnaarg => amp + argtrna + ppi in the cytoplasm. Arginyl-tRNA synthetase (EC 6.1.1.19), encoded by GSU1812.
- asn-L + atp + trnaasn => amp + asntrna + ppi in the cytoplasm. Asparaginyl-tRNA synthetase (EC 6.1.1.22), encoded by GSU1156.
- asp-L + atp + trnaasp => amp + asptrna + ppi in the cytoplasm. Aspartyl-tRNA synthetase (EC 6.1.1.12, 6.1.1.23), encoded by GSU1463.
- atp + cys-L + trnacys => amp + cystrna + ppi in the cytoplasm. Cysteinyl-tRNA synthetase (EC 6.1.1.15, 6.1.1.16), encoded by GSU3365.
- atp + gln-L + trnagln => amp + glntrna + ppi in the cytoplasm. Glutaminyl-tRNA synthetase (EC 6.1.1.18), encoded by GSU3366.
- atp + gly + trnagly => amp + glytrna + ppi in the cytoplasm. Glycyl-tRNA synthetase (EC 6.1.1.14), encoded by GSU0579 and GSU0578.
- atp + his-L + trnahis => amp + histrna + ppi in the cytoplasm. Histidyl-tRNA synthetase (EC 6.1.1.21), encoded by GSU3307 or GSU1659.
- atp + ile-L + trnaile => amp + iletrna + ppi in the cytoplasm. Isoleucyl-tRNA synthetase (EC 6.1.1.5), encoded by GSU3136.
- atp + leu-L + trnaleu => amp + leutrna + ppi in the cytoplasm. Leucyl-tRNA synthetase (EC 6.1.1.4), encoded by GSU2209.
- atp + lys-L + trnalys => amp + lystrna + ppi in the cytoplasm. Lysyl-tRNA synthetase (EC 6.1.1.6), encoded by GSU1753 or GSU2271.
- atp + met-L + trnamet => amp + mettrna + ppi in the cytoplasm. Methionyl-tRNA synthetase (EC 6.1.1.10), encoded by GSU2232.
- 10fthf + mettrna => fmettrna + thf in the cytoplasm. Methionyl-tRNA formyltransferase (EC 2.1.2.9), encoded by GSU0130.
- atp + phe-L + trnaphe => amp + phetrna + ppi in the cytoplasm. Phenylalanyl-tRNA synthetase (EC 6.1.1.20), encoded by GSU1519 and GSU1520.
- atp + pro-L + trnapro => amp + ppi + protrna in the cytoplasm. Prolyl-tRNA synthetase (EC 6.1.1.15), encoded by GSU1460.
- atp + ser-L + trnaser => amp + ppi + sertrna in the cytoplasm. Seryl-tRNA synthetase (EC 6.1.1.11), encoded by GSU0037.
- atp + thr-L + trnathr => amp + ppi + thrtrna in the cytoplasm. Threonyl-tRNA synthetase (EC 6.1.1.3), encoded by GSU1515.
- atp + trnatrp + trp-L => amp + ppi + trptrna in the cytoplasm. Tryptophanyl-tRNA synthetase (EC 6.1.1.2), encoded by GSU1833.
- atp + trnatyr + tyr-L => amp + ppi + tyrtrna in the cytoplasm. Tyrosyl-tRNA synthetase (EC 6.1.1.1), encoded by GSU1139.
- atp + trnaval + val-L => amp + ppi + valtrna in the cytoplasm. Valyl-tRNA synthetase (EC 6.1.1.9), encoded by GSU2045.